EC 2.1.1.2: guanidinoacetate N-methyltransferase (BRENDA) (part 1 of 2)
Reaction: S-adenosyl-L-methionine + Guanidinoacetate = S-adenosyl-L-homocysteine + Creatine
Class: Transferases > Transferring one-carbon groups > Methyltransferases
Synonyms: GA methylpherase, GAA methlytransferase, GAA methyltransferase, GAMT, guanidinoacetate methyltransferase, guanidinoacetate N-methyltransferase, guanidinoacetate transmethylase, guanidoacetate methyltransferase, methionine-guanidinoacetic transmethylase, N-guanidinoacetate methyltransferase, S-adenosyl-L-methionine:N-guanidinoacetate methyltransferase
BRENDA pathways: glycine metabolism
KEGG pathways: Arginine and proline metabolism; Glycine, serine and threonine metabolism
MetaCyc pathways: creatine biosynthesis

Protein in Rattus norvegicus: studied in [Ogawa 1983, Takata 1992, Hamahata 1996, Komoto 2002, da Silva 2009]; expressed in Escherichia coli [Ogawa 1988, Fujioka 1988, Konishi 1991]; Gamt (P10868) [Takata 1994, Braissant 2001]; recombinant enzyme truncated at amino acid 37 from N-terminus [Komoto 2003]; Gamt (P10868) (recombinant protein) [Komoto 2004]; Gamt (P10868) (Sprague-Dawley, 12.5, 15.5 and 18.5 days of gestation) [Braissant 2005]; Gamt (P10868) (recombinant enzyme) [Velichkova 2006, Zhang 2006]
Reaction and mechanism in Rattus norvegicus: S-adenosyl-L-methionine + guanidinoacetate = S-adenosyl-L-homocysteine + creatine (mechanism) [Komoto 2004]; S-adenosyl-L-methionine + guanidinoacetate = S-adenosyl-L-homocysteine + creatine (the hybrid density functional theory (DFT) method B3LYP is used to examine the reaction mechanism: The methyl group transfer from S-adenosylmethionine to NE of guanidinoacetate occurs concertedly with a proton transfer from NE to the neighboring OD1 of Asp134.) [Velichkova 2006]; S-adenosyl-L-methionine + guanidinoacetate = S-adenosyl-L-homocysteine + creatine (computer model of the reaction mechanism: by self-consistent-charge density functional tight binding/molecular mechanics, the bond lengths in the concerted mechanisms transition state is 1.26 A for both the OD1 (Asp-134)-HE (guanidinoacetate) and HE (guanidinoacetate)-NE (guanidinoacetate) bonds, and 2.47 and 2.03 A for the S8 (S-adenosyl-L-methionine)-C9 (S-adenosyl-L-methionine) and C9 (S-adenosyl-L-methionine)-NE (guanidinoacetate) bonds, respectively. The potential-energy barrier (delta E++) determined by single-point B3LYP/6-31+G*//MM is 18.9 kcal/mol. The contributions of the entropy (-TdeltaS++) and zero-point energy corrections delta(ZPE)++ by normal mode analysis are 2.3 kcal/mol and -1.7 kcal/mol, respectively. The activation enthalpy of this concerted mechanism is deltaH++ = 17.2 kcal/mol. The calculated free-energy barrier for the concerted mechanism is deltaG++ = 19.5 kcal/mol.) [Zhang 2006]
Natural substrates and products in Rattus norvegicus: S-adenosyl-L-methionine + guanidinoacetate -> S-adenosyl-L-homocysteine + creatine [Ogawa 1983, Ogawa 1988, Fujioka 1988, Konishi 1991, Takata 1992, Takata 1994, Hamahata 1996, Braissant 2001, Komoto 2002]
Substrates and products in Rattus norvegicus: S-adenosyl-L-methionine + guanidinoacetate -> S-adenosyl-L-homocysteine + creatine [Komoto 2004, da Silva 2009]
Activators (+) in Rattus norvegicus: 2-mercaptoethanol [Ogawa 1983]; cysteine [Ogawa 1983]; dithiothreitol [Ogawa 1983]; glutathione (required for maximum activity, can be replaced by other reducing agents) [Ogawa 1983]; hepatic GAMT activity does not differ between rats fed creatine-free or creatine-supplemented diets [da Silva 2009]
Inhibitors (-) in Rattus norvegicus: glutathione (oxidized form, S-adenosylmethionine protects against inactivation) [Ogawa 1983]; N-ethylmaleimide (irreversible) [Ogawa 1983]; DTNB (2 mol DTNB per mol enzyme causes complete inactivation) [Fujioka 1988]; iodoacetate [Fujioka 1988]; glutathione (readily reactivated by reduced glutathione, substrates do not protect against inactivation, guanidinoacetate together with sinefungin protects against inactivation, can be reactivated with thiol compounds) [Konishi 1991]; sinefungin (competitive with S-adenosylmethionine) [Konishi 1991, Takata 1992]; complete and irreversible inactivation by ultraviolet irradiation [Takata 1992]; S-adenosyl-L-homocysteine (competitive with S-adenosylmethionine) [Takata 1992]; guanidine [Komoto 2004]; S-adenosylhomocysteine [Komoto 2004]
Ki in Rattus norvegicus: 0.0004 mM for S-adenosyl-L-homocysteine [Takata 1992]; 0.006 mM for sinefungin [Takata 1992]
KM in Rattus norvegicus: 0.007 mM for S-adenosyl-L-methionine [Ogawa 1983]; 0.098 mM for Guanidinoacetate [Ogawa 1983]; 0.003 mM for S-adenosyl-L-methionine (native enzyme) [Ogawa 1988]; 0.003 mM for S-adenosyl-L-methionine (recombinant enzyme) [Ogawa 1988]; 0.031 mM for Guanidinoacetate (native enzyme) [Ogawa 1988]; 0.032 mM for Guanidinoacetate (recombinant enzyme) [Ogawa 1988]; all mutant enzymes listed with Km [Takata 1994, Hamahata 1996]; 0.007 mM for S-adenosyl-L-methionine (wild type enzyme) [Takata 1994]; 0.011 mM for Guanidinoacetate (wild type enzyme) [Takata 1994, Hamahata 1996]; 0.005 mM for S-adenosyl-L-methionine (wild type enzyme) [Hamahata 1996]; 0.002 mM for S-adenosyl-L-methionine (wild-type) [Komoto 2004]; 0.0042 mM for S-adenosyl-L-methionine (mutant E45D) [Komoto 2004]; 0.0088 mM for S-adenosyl-L-methionine (mutant E45Q) [Komoto 2004]; 0.013 mM for Guanidinoacetate (mutant E45Q) [Komoto 2004]; 0.022 mM for Guanidinoacetate (mutant E45D) [Komoto 2004]; 0.024 mM for S-adenosyl-L-methionine (mutant Y221F) [Komoto 2004]; 0.05 mM for Guanidinoacetate (wild-type) [Komoto 2004]; 2.3 mM for Guanidinoacetate (mutant Y221F) [Komoto 2004]
kcat in Rattus norvegicus: all mutant enzymes listed with turnover [Takata 1994, Hamahata 1996]; 0.081 s-1 for Guanidinoacetate (wild type enzyme) [Takata 1994]; 0.0788 s-1 for Guanidinoacetate (wild type enzyme) [Hamahata 1996]; 1 s-1 for S-adenosyl-L-methionine (mutant E45Q) [Komoto 2004]; 2.1 s-1 for S-adenosyl-L-methionine (mutant Y221F) [Komoto 2004]; 2.4 s-1 for S-adenosyl-L-methionine (mutant E45D) [Komoto 2004]; 3.8 s-1 for S-adenosyl-L-methionine (wild-type) [Komoto 2004]
Specific activity in Rattus norvegicus: 0.16 µmol/min/mg (purified enzyme) [Ogawa 1983]; 0.12 µmol/min/mg (native enzyme) [Ogawa 1988]; 0.13 µmol/min/mg (recombinant enzyme) [Ogawa 1988]
Localisation in Rattus norvegicus: nucleus (perinuclear localization) [Braissant 2001]
Source tissue in Rattus norvegicus: liver [Ogawa 1983, Ogawa 1988, Fujioka 1988, Konishi 1991, Komoto 2003, Komoto 2004, Velichkova 2006, Zhang 2006]; brain (all parts of brain, neurons and glia, very low levels in astrocytes) [Braissant 2001]; brain (in embryos at 15.5 days of gestation guanidinoacetate N-methyltransferase is detectable in pons and striatum. In embryos at 18.5 days of gestation guanidinoacetate N-methyltransferase is detectable in neocortex, hippocampus, striatum, pallidum and spinal cord. Non-radioactive in situ hybridization (58°C for 40 h in 5 x SSC, 50% formamide and 40 microg/ml salmon sperm DNA) with digoxigenin-labeled antisense and sense riboprobes (400 ng/ml) for rat guanidinoacetate N-methyltransferase. guanidinoacetate N-methyltransferase proteins are detected with rabbit polyclonal antibodies) [Braissant 2005]; hepatic primordium (in embryos at 12.5 days of gestation guanidinoacetate N-methyltransferase is detectable in the hepatic primordium only, with all other tissues being negative. Non-radioactive in situ hybridization (58°C for 40 h in 5 x SSC, 50% formamide and 40 microg/ml salmon sperm DNA) with digoxigenin-labeled antisense and sense riboprobes (400 ng/ml) for rat guanidinoacetate N-methyltransferase. guanidinoacetate N-methyltransferase proteins are detected with rabbit polyclonal antibodies) [Braissant 2005]; intestinal epithelium (in embryos at 18.5 days of gestation guanidinoacetate N-methyltransferase is detectable. Non-radioactive in situ hybridization (58°C for 40 h in 5 x SSC, 50% formamide and 40 microg/ml salmon sperm DNA) with digoxigenin-labeled antisense and sense riboprobes (400 ng/ml) for rat guanidinoacetate N-methyltransferase. guanidinoacetate N-methyltransferase proteins are detected with rabbit polyclonal antibodies) [Braissant 2005]; liver (in embryos at 15.5 and 18.5 days of gestation guanidinoacetate N-methyltransferase is detectable in liver. Non-radioactive in situ hybridization (58°C for 40 h in 5 x SSC, 50% formamide and 40 microg/ml salmon sperm DNA) with digoxigenin-labeled antisense and sense riboprobes (400 ng/ml) for rat guanidinoacetate N-methyltransferase. guanidinoacetate N-methyltransferase proteins are detected with rabbit polyclonal antibodies) [Braissant 2005]; guanidinoacetate N-methyltransferase can not be detected in kidney of embryos of 12.5, 15.5 and 18.5 days of gestation. Non-radioactive in situ hybridization (58°C for 40 h in 5 x SSC, 50% formamide and 40 microg/ml salmon sperm DNA) with digoxigenin-labeled antisense and sense riboprobes (400 ng/ml) for rat guanidinoacetate N-methyltransferase. guanidinoacetate N-methyltransferase proteins are detected with rabbit polyclonal antibodies [Braissant 2005]
Source tissue in Rattus norvegicus: pancreas (in embryos at 15.5 and 18.5 days of gestation guanidinoacetate N-methyltransferase is detectable in pancreas. Non-radioactive in situ hybridization (58°C for 40 h in 5 x SSC, 50% formamide and 40 microg/ml salmon sperm DNA) with digoxigenin-labeled antisense and sense riboprobes (400 ng/ml) for rat guanidinoacetate N-methyltransferase. guanidinoacetate N-methyltransferase proteins are detected with rabbit polyclonal antibodies) [Braissant 2005]; skeletal muscle (in embryos at 18.5 days of gestation guanidinoacetate N-methyltransferase is detectable. Non-radioactive in situ hybridization (58°C for 40 h in 5 x SSC, 50% formamide and 40 microg/ml salmon sperm DNA) with digoxigenin-labeled antisense and sense riboprobes (400 ng/ml) for rat guanidinoacetate N-methyltransferase. guanidinoacetate N-methyltransferase proteins are detected with rabbit polyclonal antibodies) [Braissant 2005]; liver (highly active in the liver) [da Silva 2009]
Variants in Rattus norvegicus: D129A (active enzyme) [Takata 1994]; D129N (active enzyme) [Takata 1994]; D134A (inactive) [Takata 1994]; D134E (lower activity than wild type enzyme) [Takata 1994]; D134N (much lower activity than wild type enzyme) [Takata 1994]; T135A (lower activity than wild type enzyme) [Takata 1994]; Y133F (lower activity than wild type enzyme) [Takata 1994]; Y136F (higher turnover than wild type enzyme) [Takata 1994, Hamahata 1996]; D92N (lower activity than wild type enzyme) [Hamahata 1996]; E89Q (lower activity than wild type enzyme) [Hamahata 1996]; G67A (inactive enzyme) [Hamahata 1996]; G69A (inactive enzyme) [Hamahata 1996]; W143F (lower activity than wild type enzyme) [Hamahata 1996]; W143L (lower activity than wild type enzyme) [Hamahata 1996]; Y133V (lower activity than wild type enzyme) [Hamahata 1996]; Y136V (lower activity than wild type enzyme) [Hamahata 1996]; Y136F (retains considerable activity, structural changes compared to wild-type) [Komoto 2003]; Y136V (loss of activity, structural changes compared to wild-type) [Komoto 2003]; E45D (decrease in kcat-value, increase in Km-value of S-adenosyl-L-methionine) [Komoto 2004]; E45Q (decrease in kcat-value, increase in Km-value of S-adenosyl-L-methionine) [Komoto 2004]; E45S (no residual activity) [Komoto 2004]; Y221F (decrease in kcat-value) [Komoto 2004]
Subunits in Rattus norvegicus: monomer (SDS-PAGE, gel filtration) [Ogawa 1983, Ogawa 1988]; dimer (crystallization data) [Komoto 2003]
Molecular weight in Rattus norvegicus: 25000 Da (gel filtration) [Ogawa 1983]; 26000 Da (SDS-PAGE, in presence and absence of SDS) [Ogawa 1983]; 26000 Da (SDS-PAGE, gel filtration) [Ogawa 1988]
pH optimum in Rattus norvegicus: 9 [Ogawa 1983]
Thermal stability in Rattus norvegicus: 4 °C (remains active for 24 h) [Ogawa 1983]
Stability in Rattus norvegicus: inactivated during purification, can be reactivated by addition of a thiol [Ogawa 1983]
Storage in Rattus norvegicus: -20°C, 10 mM phosphate buffer, pH 7.2, 1 mM EDTA, 0.1 M NaCl, concentrated by ultrafiltration [Ogawa 1983]
Crystal structure in Rattus norvegicus: in complex with S-adenosyl-L-methionine in monoclinic and tetragonal modification [Komoto 2003]; in complex with S-adenosylhomocysteine and guanidinoacetate, and in complex with S-adenosyl-homocysteine and guanidine [Komoto 2004]
Cloning in Rattus norvegicus: in Escherichia coli [Ogawa 1988, Fujioka 1988]; recombinant enzyme truncated at amino acid 37 from N-terminus [Komoto 2003]
Purification in Rattus norvegicus: inactivated during purification, can be reactivated by addition of a thiol [Ogawa 1983]
Names used in Rattus norvegicus: GAMT [Komoto 2004, Braissant 2005, Velichkova 2006, da Silva 2009]; guanidinoacetate methyltransferase [da Silva 2009]

Protein in Mus musculus: studied in [Lee 1994, Tachikawa 2004, Kan 2007, Schneider 2008, Braissant 2008, Heerschap 2007, Bera 2008, Zhu 2009, Ide 2009]; Gamt (O35969) [Tachikawa 2018]
Natural substrates and products in Mus musculus: S-adenosyl-L-methionine + guanidinoacetate -> S-adenosyl-L-homocysteine + creatine [Lee 1994, Kan 2007, Schneider 2008, Heerschap 2007]; together with creatine/phosphocreatine shuttle system involved in brain energy homeostasis through a neuron-glial relationship [Tachikawa 2004]
Substrates and products in Mus musculus: S-adenosyl-L-methionine + guanidinoacetate -> S-adenosyl-L-homocysteine + creatine [Braissant 2008, Zhu 2009, Ide 2009]; S-adenosyl-L-methionine + guanidinoacetic acid + glutathione -> ? (assay at pH 7.4, 37°C, 1 h, reaction stopped with 5% trichloroacetic acid) [Bera 2008]
Specific activity in Mus musculus: 0.0005 µmol/min/mg (liver of sarcoma-bearing mice) [Bera 2008]; 0.00053 µmol/min/mg (S180 cell) [Bera 2008]; 0.00057 µmol/min/mg (Ehrlich ascites carcinoma cell) [Bera 2008]; 0.0006 µmol/min/mg (liver of normal mice) [Bera 2008]; 0.0006 µmol/min/mg (sarcoma) [Bera 2008]
Function in Mus musculus: malfunction (GAMT-cerebrospinal fluid knockout mice show decreased levels of creatine within their brain, which however still reach 1.4 mM or 0.4-0.5 mol/g of tissue, and a very significant increase in guanidinoacetate (1.9 mol/g tissue), GAMT knockout mice slowly replenish their brain creatine upon creatine treatment) [Braissant 2008]; physiological function (creatine synthesis) [Bera 2008]; malfunction (loss of GAMT causes a creatine deficiency syndrome that is characterized by neurological and motor dysfunction as well as developmental delay/regression, mental retardation, and related defects) [Zhu 2009]; physiological function (GAMT is not only involved in p53-dependent apoptosis in response to genotoxic stress but is important for apoptosis induced by glucose deprivation) [Ide 2009]
Expression in Mus musculus: up-regulated (high expression in tumor cells) [Bera 2008]; up-regulated (both RNA and protein levels of GAMT are increased in a p53-dependent manner after various inducers of genotoxic stress (etoposide, H2O2, and gamma-irradiation), glucose deprivation induces GAMT in a p53-dependent manner, GAMT mRNA and protein are increased in several tissues of glucose-deprived p53 wild-type mice while remaining unchanged in the same tissues of p53 null mice) [Zhu 2009]; up-regulated (GAMT induction in response to DNA damage is dependent upon p53, GAMT also shows p53-dependent induction in response to exogenously expressed p53 and genotoxic stress, metabolic stress induces GAMT expression to regulate creatine levels in a p53-dependent manner) [Ide 2009]
Source tissue in Mus musculus: caput epididymis (highest enzyme level) [Lee 1994]; heart (low enzyme level) [Lee 1994]; kidney (low enzyme level) [Lee 1994]; liver (higher levels in female than in male) [Lee 1994]; absent in brain, small intestine, seminal vesicle, lung, vas deferens, cauda epididymis, coagulating gland and spleen [Lee 1994]; muscle (low enzyme level) [Lee 1994]; ovary [Lee 1994]; oviduct (low enzyme level) [Lee 1994]; testis (mainly found in Sertoli cells of seminiferous tubules) [Lee 1994]; uterus (low enzyme level) [Lee 1994]; brain (high expression in oligodendrocytes and olfactory ensheathing glia, moderate expression in astrocytes, low expression in neurons and microglia) [Tachikawa 2004]; brain [Kan 2007, Heerschap 2007]; cerebellum [Kan 2007]; hippocampus [Kan 2007]; skeletal muscle (hind leg muscle) [Kan 2007]; thalamus [Kan 2007]; heart [Schneider 2008, Heerschap 2007]; astrocyte [Braissant 2008]; brain (expressed within the brain, both during development and in adulthood) [Braissant 2008]; central nervous system [Braissant 2008]; cerebral gray matter [Braissant 2008]; liver [Braissant 2008, Heerschap 2007, Ide 2009]; not expressed in microcapillary endothelial cells [Braissant 2008]; neuron [Braissant 2008]; oligodendrocyte [Braissant 2008]; pancreas [Heerschap 2007, Ide 2009]; skeletal muscle [Heerschap 2007, Bera 2008]; blood [Bera 2008]; Ehrlich ascites carcinoma cell [Bera 2008]; kidney [Bera 2008]; sarcoma cell (S180 cells) [Bera 2008]; astrocyte (moderate expression levels throughout development) [Tachikawa 2018]; brain (two waves of high GAMT expression. The first involves high expression in mitotic cells in the ventricular zone of the brain wall and the external granular layer of the cerebellum at the embryonic and neonatal stages. The second is initiated by striking up-regulation of GAMT in oligodendrocytes during the second and third postnatal weeks and continues to adulthood) [Tachikawa 2018]; neuron (GAMT levels are low to moderate in neuroblasts residing in the ventricular zone, increase during the second postnatal week, and decrease to very low levels thereafter) [Tachikawa 2018]; oligodendrocyte (striking up-regulation of GAMT in oligodendrocytes during the second and third postnatal weeks, expression continues to adulthood) [Tachikawa 2018]; pericyte (GAMT is highly expressed in perivascular pericytes and smooth muscle cells after birth) [Tachikawa 2018]; smooth muscle (GAMT was highly expressed in perivascular pericytes and smooth muscle cells after birth) [Tachikawa 2018]
Molecular weight in Mus musculus: 25000 Da (SDS-PAGE) [Lee 1994]
pH optimum in Mus musculus: 7.4 (assay at) [Bera 2008]
Temperature optimum in Mus musculus: 37 °C (assay at) [Bera 2008]
Cloning in Mus musculus: expressed in Saos2, U2OS, and A-549 cells [Ide 2009]
Application in Mus musculus: medicine (GAMT is a key enzyme in the biosynthesis of creatine, deficiency leads to severe clinical symptoms, including mental retardation, muscle hypotonia, extrapyramidal movement abnormalities and epileptic seizures) [Kan 2007]; medicine (since creatine plays an important role in the buffering and transfer of high-energy phosphate bonds in the heart, it is hypothesized that lack of creatine would be detrimental for resting cardiac performance during ageing) [Schneider 2008]; medicine (GAMT deficiency in mouse is associated with increased neonatal mortality, muscular hypotonia, decreased male fertility and a non-leptin-mediated life-long reduction in body weight due to reduced body fat mass) [Heerschap 2007]
Names used in Mus musculus: GAMT [Kan 2007, Schneider 2008, Braissant 2008, Heerschap 2007, Bera 2008, Zhu 2009, Ide 2009, Tachikawa 2018]; guanidinoacetate methyltransferase [Kan 2007, Braissant 2008, Heerschap 2007, Zhu 2009, Ide 2009]; guanidinoacetate N-methyltransferase [Kan 2007, Schneider 2008]; N-guanidinoacetate methyltransferase [Bera 2008]

Protein in Homo sapiens: studied in [Grazia Alessandri 2004, Vodopiutz 2007, Braissant 2008, Verbruggen 2007, Ide 2009]; 13 years old, female, L197P transition on exon 6 of the guanidinoacetate N-methyltransferase gene [Leuzzi 2006]; GAMT (Q14353) (fibroblast cell line) [Almeida 2006]; GAMT (Q14353) [Mercimek-Mahmutoglu 2014]
Natural substrates and products in Homo sapiens: S-adenosyl-L-methionine + guanidinoacetate -> S-adenosyl-L-homocysteine + creatine [Vodopiutz 2007, Verbruggen 2007]
Substrates and products in Homo sapiens: since the L197P mutation in the exon 6 of the guanidinoacetate N-methyltransferase gene leaves the isoform B of the enzyme unaffected, the occurrence of biochemical alterations and disease in this subject testifies against the possibility that isoform B has guanidinoacetate N-methyltransferase activity [Leuzzi 2006]; S-adenosyl-L-methionine + guanidinoacetate -> S-adenosyl-L-homocysteine + creatine [Braissant 2008, Ide 2009]
Specific activity in Homo sapiens: nonradioactive method for measuring enzyme activity in lymphoblasts by using HPLC with UV detector [Grazia Alessandri 2004]; L197P transition in exon 6 reduces activity to 0.03 nMol creatine/mg/h, activity is assessed in lymphoblasts [Leuzzi 2006]; stable transfection of primary guanidinoacetate N-methyltransferase-deficient fibroblasts with pEGFP-guanidinoacetate N-methyltransferase results in the restoration of guanidinoacetate N-methyltransferase activity to 501 pmol creatine/mg/h from original 1 pmol creatine/mg/h. A 56fold increased guanidinoacetate N-methyltransferase activity is detected in transfected HeLa cells (7700 pmol creatine/mg/h vs. original 137 pmol creatine/mg/h). [Almeida 2006]
Function in Homo sapiens: malfunction (GAMT-deficient patients have strongly decreased levels of creatine in cerebrospinal fluid but are able to import creatine from the blood) [Braissant 2008]; physiological function (GAMT is not only involved in p53-dependent apoptosis in response to genotoxic stress but is important for apoptosis induced by glucose deprivation) [Ide 2009]; malfunction guanidinoacetate methyltransferase deficiency, GAMT-D, is an autosomal recessively inherited disorder of creatine biosynthesis. Creatine deficiency on cranial proton magnetic resonance spectroscopy, and elevated guanidinoacetate levels in body fluids are the biomarkers of GAMT-D, 50 different mutations in the GAMT gene have been identified with missense variants being the most common, phenotypes overview [Mercimek-Mahmutoglu 2014]
Expression in Homo sapiens: up-regulated (GAMT induction in response to DNA damage is dependent upon p53, GAMT also shows p53-dependent induction in response to exogenously expressed p53 and genotoxic stress, metabolic stress induces GAMT expression to regulate creatine levels in a p53-dependent manner) [Ide 2009]
Source tissue in Homo sapiens: lymphoblast [Grazia Alessandri 2004]; blood plasma (L197P mutation in exon 6: guanidinoacetate increases to 33.6 microMol/l, creatine decreases to 24 microMol/l) [Leuzzi 2006]; lymphoblast (L197P mutation in exon 6, reduces the activity of guanidinoacetate N-methyltransferase) [Leuzzi 2006]; urine (L197P mutation in exon 6: guanidinoacetate increases to 2566 microMol/l, creatine decreases to 3.7 microMol/l) [Leuzzi 2006]; fibroblast cell line [Almeida 2006]; astrocyte [Braissant 2008]; brain (expressed within the brain, both during development and in adulthood) [Braissant 2008]; central nervous system [Braissant 2008]; cerebral gray matter [Braissant 2008]; liver [Braissant 2008, Ide 2009]; not expressed in microcapillary endothelial cells [Braissant 2008]; neuron [Braissant 2008]; oligodendrocyte [Braissant 2008]; fibroblast [Verbruggen 2007]; HCT-116 cell [Ide 2009]; pancreas [Ide 2009]; fibroblast primary [Mercimek-Mahmutoglu 2014]
Variants in Homo sapiens: L197P (the sequencing of the guanidinoacetate N-methyltransferase gene reveals a homozygous missense mutation on exon 6, resulting in the substitution of leucine in position 197 with proline. The 13-year old girl has mental retardation, as main symptom, associated with a typical pattern of biochemical and neurochemical alterations.) [Leuzzi 2006]; mutation analysis of the guanidinoacetate methyltransferase gene is performed, the patient is found to be compound heterozygous for a known mitation in exon 2, c.327G>A, and for a novel mutation in exon 1, c170C>A [Vodopiutz 2007]; finding of a novel homozygous missense mutation in exon 5, p.Leu166Pro, c.497T>C [Verbruggen 2007]; A54P naturally occuring mutation from enzyme deficiency patients, no recombinant expression of the mutant achieved, inactive mutant [Mercimek-Mahmutoglu 2014]; A74P naturally occuring mutation from enzyme deficiency patients, no recombinant expression of the mutant achieved, inactive mutant [Mercimek-Mahmutoglu 2014]; C169Y naturally occuring mutation from enzyme deficiency patients, no recombinant expression of the mutant achieved [Mercimek-Mahmutoglu 2014]; D135N naturally occuring mutation from enzyme deficiency patients, inactive mutant [Mercimek-Mahmutoglu 2014]; G68C naturally occuring mutation from enzyme deficiency patients, no recombinant expression of the mutant achieved [Mercimek-Mahmutoglu 2014]; H147Y naturally occuring mutation from enzyme deficiency patients, almost inactive mutant [Mercimek-Mahmutoglu 2014]; H51P naturally occuring mutation from enzyme deficiency patients, no recombinant expression of the mutant achieved [Mercimek-Mahmutoglu 2014]; L166P naturally occuring mutation from enzyme deficiency patients, inactive mutant [Mercimek-Mahmutoglu 2014]; L197P naturally occuring mutation from enzyme deficiency patients, no recombinant expression of the mutant achieved, inactive mutant [Mercimek-Mahmutoglu 2014]; N92D naturally occuring mutation from enzyme deficiency patients, inactive mutant [Mercimek-Mahmutoglu 2014]; P8T naturally occuring mutation from enzyme deficiency patients, the mutant shows similar activity as the wild-type enzyme [Mercimek-Mahmutoglu 2014]; R208P naturally occuring mutation from enzyme deficiency patients, almost inactive mutant [Mercimek-Mahmutoglu 2014]; T136M naturally occuring mutation from enzyme deficiency patients, inactive mutant [Mercimek-Mahmutoglu 2014]; W45R naturally occuring mutation from enzyme deficiency patients, inactive mutant [Mercimek-Mahmutoglu 2014]
Variants in Homo sapiens: Y27H naturally occuring mutation from enzyme deficiency patients, the mutant shows similar activity as the wild-type enzyme [Mercimek-Mahmutoglu 2014]
Molecular weight in Homo sapiens: 60000 Da (Western Blot analyses shows the presences of the guanidinoacetate N-methyltransferase-EGFP fusion protein) [Almeida 2006]
Storage in Homo sapiens: -50°C, cell homogenate, enzyme activity is stable for at least 6 months [Grazia Alessandri 2004]
Cloning in Homo sapiens: the open reading frame of the guanidinoacetate N-methyltransferase gene (NM_000156) from a fibroblast cell line is transfected into primary fibroblasts from a guanidinoacetate N-methyltransferase-deficient patient (Trp20Ser) or transient transected in HeLa cells. [Almeida 2006]; expressed in Saos2, U2OS, and A-549 cells [Ide 2009]; genotyping, overexpression of wild-type and mutant enzymes as EGFP-fusion proteins in a primary enzyme-deficient human fibroblast cell line, homozygous for a frameshift mutation [Mercimek-Mahmutoglu 2014]
Application in Homo sapiens: analysis (nonradioactive method for measuring enzyme activity in lymphoblasts by using HPLC with UV detector) [Grazia Alessandri 2004]; medicine (guanidinoacetate methyltransferase deficiency is a rare autosomal recessive inborn error of creatine synthesis leading to accumulation of guanidinoacetate and lack of creatine in all tissues, particularly in the brain and muscle) [Vodopiutz 2007]; medicine (guanidinoacetate methyltransferase deficient patients show intellectual disability, epilepsy and sigificant movement disorder) [Verbruggen 2007]
Names used in Homo sapiens: GAMT [Leuzzi 2006, Almeida 2006, Braissant 2008, Verbruggen 2007, Ide 2009, Mercimek-Mahmutoglu 2014]; guanidinoacetate methyltransferase [Vodopiutz 2007, Braissant 2008, Verbruggen 2007, Ide 2009, Mercimek-Mahmutoglu 2014]

References:
[Ogawa 1983] Ogawa, H.; Ishiguro, Y.; Fujioka, M. Guanidoacetate methyltransferase from rat liver: purification, properties, and evidence for the involvement of sulfhydryl groups for activity (1983), Arch. Biochem. Biophys., 226, 265-275.
[Ogawa 1988] Ogawa, H.; Date, T.; Gomi, T.; Konishi, K.; Pitot, H.C.; Cantoni, G.L.; Fujioka, M. Molecular cloning, sequence analysis, and expression in Escherichia coli of the cDNA for guanidinoacetate methyltransferase from rat liver (1988), Proc. Natl. Acad. Sci. USA, 85, 694-698.
[Fujioka 1988] Fujioka, M.; Konishi, K.; Takata, Y. Recombinant rat liver guanidinoacetate methyltransferase: reactivity and function of sulfhydryl groups (1988), Biochemistry, 27, 7658-7664.
[Konishi 1991] Konishi, K.; Fujioka, M. Reversible inactivation of recombinant rat liver guanidinoacetate methyltransferase by glutathione disulfide (1991), Arch. Biochem. Biophys., 289, 90-96.
[Takata 1992] Takata, Y.; Fujioka, M. Identification of a tyrosine residue in rat guanidinoacetate methyltransferase that is photolabeled with S-adenosyl-L-methionine (1992), Biochemistry, 31, 4369-4374.
[Lee 1994] Lee, H.; Ogawa, H.; Fujioka, M.; Gerton, G.L. Guanidinoacetate methyltransferase in the mouse: extensive expression in Sertoli cells of testis and in microvilli of caput epididymis (1994), Biol. Reprod., 50, 152-162.
[Takata 1994] Takata, Y.; Konishi, K.; Gomi, T.; Fujioka, M. Rat guanidinoacetate methyltransferase. Effect of site-directed alteration of an aspartic acid residue that is conserved across most mammalian S-adenosylmethionine-dependent methyltransferases (1994), J. Biol. Chem., 269, 5537-5542.
[Hamahata 1996] Hamahata, A.; Takata, Y.; Gomi, T.; Fujioka, M. Probing the S-adenosylmethionine-binding site of rat guanidinoacetate methyltransferase: effect of site-directed mutagenesis of residues that are conserved across mammalian non-nucleic acid methyltransferases (1996), Biochem. J., 317, 141-145.
[Braissant 2001] Braissant, O.; Henry, H.; Loup, M.; Eilers, B.; Bachmann, C. Endogenous synthesis and transport of creatine in the rat brain: an in situ hybridization study (2001), Mol. Brain Res., 86, 193-201.
[Komoto 2002] Komoto, J.; Huang, Y.; Takata, Y.; Yamada, T.; Konishi, K.; Ogawa, H.; Gomi, T.; Fujioka, M.; Takusagawa, F. Crystal structure of guanidinoacetate methyltransferase from rat liver: A model structure of protein arginine methyltransferase (2002), J. Mol. Biol., 320, 223-235.
[Komoto 2003] Komoto, J.; Takata, Y.; Yamada, T.; Konishi, K.; Ogawa, H.; Gomi, T.; Fujioka, M.; Takusagawa, F. Monoclinic guanidinoacetate methyltransferase and gadolinium ion-binding characteristics (2003), Acta Crystallogr. Sect. D, 59, 1589-1596.
[Grazia Alessandri 2004] Grazia Alessandri, M.; Celati, L.; Battini, R.; Baldinotti, F.; Item, C.; Leuzzi, V.; Cioni, G. HPLC assay for guanidinoacetate methyltransferase (2004), Anal. Biochem., 331, 189-191.
[Komoto 2004] Komoto, J.; Yamada, T.; Takata, Y.; Konishi, K.; Ogawa, H.; Gomi, T.; Fujioka, M.; Takusagawa, F. Catalytic mechanism of guanidinoacetate methyltransferase: crystal structures of guanidinoacetate methyltransferase ternary complexes (2004), Biochemistry, 43, 14385-14394.
[Tachikawa 2004] Tachikawa, M.; Fukaya, M.; Terasaki, T.; Ohtsuki, S.; Watanabe, M. Distinct cellular expressions of creatine synthetic enzyme GAMT and creatine kinases uCK-Mi and CK-B suggest a novel neuron-glial relationship for brain energy homeostasis (2004), Eur. J. Neurosci., 20, 144-160.
[Braissant 2005] Braissant, O.; Henry, H.; Villard, A.; Speer, O.; Wallimann, T.; Bachmann, C. Creatine synthesis and transport during rat embryogenesis: Spatiotemporal expression of AGAT, GAMT and CT1 (2005), BMC Dev. Biol., 5, 9.
[Velichkova 2006] Velichkova, P.; Himo, F. Theoretical study of the methyl transfer in guanidinoacetate methyltransferase (2006), J. Phys. Chem. B, 110, 16-19.
[Leuzzi 2006] Leuzzi, V.; Carducci, C.; Carducci, C.; Matricardi, M.; Bianchi, M.C.; Di Sabato, M.L.; Artiola, C.; Antonozzi, I. A mutation on exon 6 of guanidinoacetate methyltransferase (GAMT) gene supports a different function for isoform a and b of GAMT enzyme (2006), Mol. Genet. Metab., 87, 88-90.
[Almeida 2006] Almeida, L.S.; Rosenberg, E.H.; Martinez-Munoz, C.; Verhoeven, N.M.; Vilarinho, L.; Jakobs, C.; Salomons, G.S. Overexpression of GAMT restores GAMT activity in primary GAMT-deficient fibroblasts (2006), Mol. Genet. Metab., 89, 392-394.
[Zhang 2006] Zhang, X.; Bruice, T.C. Reaction mechanism of guanidinoacetate methyltransferase, concerted or step-wise (2006), Proc. Natl. Acad. Sci. USA, 103, 16141-16146.
[Kan 2007] Kan, H.E.; Meeuwissen, E.; van Asten, J.J.; Veltien, A.; Isbrandt, D.; Heerschap, A. Creatine uptake in brain and skeletal muscle of mice lacking guanidinoacetate methyltransferase assessed by magnetic resonance spectroscopy (2007), J. Appl. Physiol., 102, 2121-2127.
[Schneider 2008] Schneider, J.E.; Stork, L.A.; Bell, J.T.; Hove, M.T.; Isbrandt, D.; Clarke, K.; Watkins, H.; Lygate, C.A.; Neubauer, S. Cardiac structure and function during ageing in energetically compromised Guanidinoacetate N-methyltransferase (GAMT)-knockout mice - a one year longitudinal MRI study (2008), J. Cardiovasc. Magn. Reson., 10, 1-9.
[Vodopiutz 2007] Vodopiutz, J.; Item, C.B.; Haeusler, M.; Korall, H.; Bodamer, O.A. Severe speech delay as the presenting symptom of guanidinoacetate methyltransferase deficiency (2007), J. Child Neurol., 22, 773-774.
[Braissant 2008] Braissant, O.; Henry, H. AGAT, GAMT and SLC6A8 distribution in the central nervous system, in relation to creatine deficiency syndromes: A review (2008), J. Inherit. Metab. Dis., 31, 230-239.
[Verbruggen 2007] Verbruggen, K.T.; Sijens, P.E.; Schulze, A.; Lunsing, R.J.; Jakobs, C.; Salomons, G.S.; van Spronsen, F.J. Successful treatment of a guanidinoacetate methyltransferase deficient patient: findings with relevance to treatment strategy and pathophysiology (2007), Mol. Genet. Metab., 91, 294-296.
[Heerschap 2007] Heerschap, A.; Kan, H.E.; Nabuurs, C.I.; Renema, W.K.; Isbrandt, D.; Wieringa, B. In vivo magnetic resonance spectroscopy of transgenic mice with altered expression of guanidinoacetate methyltransferase and creatine kinase isoenzymes (2007), Subcell. Biochem., 46, 119-148.
[da Silva 2009] da Silva, R.P.; Nissim, I.; Brosnan, M.E.; Brosnan, J.T. Creatine synthesis: hepatic metabolism of guanidinoacetate and creatine in the rat in vitro and in vivo (2009), Am. J. Physiol. Endocrinol. Metab., 296, E256-E261.
[Bera 2008] Bera, S.; Wallimann, T.; Ray, S.; Ray, M. Enzymes of creatine biosynthesis, arginine and methionine metabolism in normal and malignant cells (2008), FEBS J., 275, 5899-5909.
[Zhu 2009] Zhu, Y.; Prives, C. p53 and Metabolism: The GAMT connection (2009), Mol. Cell, 36, 351-352.
[Ide 2009] Ide, T.; Brown-Endres, L.; Chu, K.; Ongusaha, P.P.; Ohtsuka, T.; El-Deiry, W.S.; Aaronson, S.A.; Lee, S.W. GAMT, a p53-inducible modulator of apoptosis, is critical for the adaptive response to nutrient stress (2009), Mol. Cell, 36, 379-392.
[Mercimek-Mahmutoglu 2014] Mercimek-Mahmutoglu, S.; Ndika, J.; Kanhai, W.; de Villemeur, T.B.; Cheillan, D.; Christensen, E.; Dorison, N.; Hannig, V.; Hendriks, Y.; Hofstede, F.C.; Lion-Francois, L.; Lund, A.M.; Mundy, H.; Pitelet, G.; Raspall-Chaure, M.; Scott-Schwoerer, J.A.; Szakszon, K.; Valayannopoulos, V.; William, M.; Salomons, G.S. Thirteen new patients with guanidinoacetate methyltransferase deficiency and functional characterization of nineteen novel missense variants in the GAMT gene (2014), Hum. Mutat., 35, 462-469.
[Tachikawa 2018] Tachikawa, M.; Watanabe, M.; Fukaya, M.; Sakai, K.; Terasaki, T.; Hosoya, K.I. Cell-type-specific spatiotemporal expression of creatine biosynthetic enzyme S-adenosylmethionine guanidinoacetate N-methyltransferase in developing mouse brain (2018), Neurochem. Res., 43, 500-510 .